A KEGG ortholog group

## Functional classification
KEGG Orthology (KO) > Brite Hierarchies > Viral protein families > Viral proteins
Enzymes > 5. Isomerases > 5.6  Isomerases altering macromolecular conformation > 5.6.2  Enzymes altering nucleic acid conformation > 5.6.2.2  DNA topoisomerase (ATP-hydrolysing)
Viral proteins > dsDNA viruses > Asfivirus

This ortholog is Asfivirus DNA topoisomerase II.
KEGG ortholog K26426
Symbol: P1192R
EC: 5.6.2.2

## Cross-references
GO: 0003918

## References
Garcia-Beato R et al. A gene homologous to topoisomerase II in African swine fever virus. Virology 188:938-47 (1992) PMID:1316688
Coelho J et al. African swine fever virus ORF P1192R codes for a functional type II DNA topoisomerase. Virology 474:82-93 (2015) doi:10.1016/j.virol.2014.10.034
